MAP7: innate immunity interactions
Curated in InnateDB. Organism: Homo sapiens.

- EGR1 interacts with MAP7 (physical association; MAP7 dna). chromatin immunoprecipitation assay, prostate cancer cell line, PMID 19032775